Organism: Homo sapiens

Regulation collected from pathway and interaction resources:
Binding partners, no direction known: PISD [HPRD, SPIKE; PMID 16169070]

Intercellular roles and location: cell surface, cell surface ligand, extracellular, intracellular, plasma membrane, receptor, transmembrane

Target: DAGLB
Identifier: Q8NCG7
Protein name: Diacylglycerol lipase-beta